N-methyltryptamine + S-adenosyl-L-methionine = N,N-dimethyltryptamine + S-adenosyl-L-homocysteine + H(+)
Rhea reaction RHEA:74207

Left side:
- N-methyltryptamine [N-methyltryptaminium]: CHEBI:193123; formula C11H15N2, charge 1; SMILES C[NH2+]CCc1c[nH]c2ccccc12
- S-adenosyl-L-methionine [S-adenosyl-L-methionine zwitterion]: CHEBI:59789; formula C15H23N6O5S, charge 1; SMILES C[S+](CC[C@H]([NH3+])C(=O)[O-])C[C@H]1O[C@@H](n2cnc3c(N)ncnc32)[C@H](O)[C@@H]1O
Right side:
- N,N-dimethyltryptamine [N,N-dimethyltryptaminium]: CHEBI:193124; formula C12H17N2, charge 1; SMILES C[NH+](C)CCc1c[nH]c2ccccc12
- S-adenosyl-L-homocysteine [S-adenosyl-L-homocysteine zwitterion]: CHEBI:57856; formula C14H20N6O5S, charge 0; SMILES Nc1ncnc2c1ncn2[C@@H]1O[C@H](CSCC[C@H]([NH3+])C(=O)[O-])[C@@H](O)[C@H]1O
- H(+) [hydron]: CHEBI:15378; formula H, charge 1; SMILES [H+]
Reaction SMILES (left to right): C[NH2+]CCC1=CN/C2=C/C=C/C=C\12.C[S+](CC[C@H]([NH3+])C(=O)[O-])C[C@H]1O[C@@H](N2C=NC3=C2N=CN=C3N)[C@H](O)[C@@H]1O>>C[NH+](C)CCC1=CN/C2=C/C=C/C=C\12.NC1=NC=NC2=C1N=CN2[C@@H]1O[C@H](CSCC[C@H]([NH3+])C(=O)[O-])[C@@H](O)[C@H]1O.[H+]
Status: approved, chemically balanced.
Specific form of: a secondary amine + S-adenosyl-L-methionine = a methylated secondary amine + S-adenosyl-L-homocysteine + H(+) (RHEA:53924)

Literature: PMID:9852119
